MNXR122090: N-acetylgalactosamine 4-sulfate 6-O-sulfotransferase

Reaction: adenosine 3',5'-bisphosphate (MNXM1103458) + H(+) (MNXM1) + a [chondroitin-sulfate] containing 4,6-di-O-sulfo-N-acetyl-D-galactosamine (MNXM726667) = 3'-phosphoadenylyl sulfate (MNXM1104555) + a [chondroitin-sulfate] containing 4-O-sulfo-N-acetylgalactosamine (MNXM736603)
Mass and charge balanced.
Compounds:
- adenosine 3',5'-bisphosphate (MNXM1103458; chebi:58343), C10H11N5O10P2, charge -4, SMILES NC1=NC=NC2=C1N=CN2[C@@H]1O[C@H](COP(=O)([O-])[O-])[C@@H](OP(=O)([O-])[O-])[C@H]1O
- H(+) (MNXM1; mnx:PROTON), H, charge 1, SMILES [H+]
- a [chondroitin-sulfate] containing 4,6-di-O-sulfo-N-acetyl-D-galactosamine (MNXM726667; metacycM:CHONDROITIN-46-DISULFATE), C54H76N3O53S3*3, charge -6, SMILES [*]N[C@@H](CO[C@@H]1OC[C@@H](O[C@@H]2O[C@H](CO)[C@H](O)[C@H](O[C@@H]3O[C@H](CO)[C@H](O)[C@H](O[C@@H]4O[C@H](C(=O)[O-])[C@@H](O[C@@H]5O[C@H](CO)[C@H](OS(=O)(=O)[O-])[C@H](O[C@@H]6O[C@H](C(=O)[O-])[C@@H](O[C@@H]7O[C@H](COS(=O)(=O)[O-])[C@H](OS(=O)(=O)[O-])[C@H](OC8O[C@H](C(=O)[O-])[C@@H](O[*])[C@H](O)[C@H]8O)[C@H]7NC(C)=O)[C@H](O)[C@H]6O)[C@H]5NC(C)=O)[C@H](O)[C@H]4O)[C@H]3O)[C@H]2O)[C@H](O)[C@H]1O)C([*])=O
- 3'-phosphoadenylyl sulfate (MNXM1104555; chebi:58339), C10H11N5O13P2S, charge -4, SMILES NC1=NC=NC2=C1N=CN2[C@@H]1O[C@H](COP(=O)([O-])OS(=O)(=O)[O-])[C@@H](OP(=O)([O-])[O-])[C@H]1O
- a [chondroitin-sulfate] containing 4-O-sulfo-N-acetylgalactosamine (MNXM736603; metacycM:CHONDROITIN-4-SULFATE), C54H77N3O50S2*3, charge -5, SMILES [*]N[C@@H](CO[C@@H]1OC[C@@H](O[C@@H]2O[C@H](CO)[C@H](O)[C@H](O[C@@H]3O[C@H](CO)[C@H](O)[C@H](O[C@@H]4O[C@H](C(=O)[O-])[C@@H](O[C@@H]5O[C@H](CO)[C@H](OS(=O)(=O)[O-])[C@H](O[C@@H]6O[C@H](C(=O)[O-])[C@@H](O[C@@H]7O[C@H](CO)[C@H](OS(=O)(=O)[O-])[C@H](OC8O[C@H](C(=O)[O-])[C@@H](O[*])[C@H](O)[C@H]8O)[C@H]7NC(C)=O)[C@H](O)[C@H]6O)[C@H]5NC(C)=O)[C@H](O)[C@H]4O)[C@H]3O)[C@H]2O)[C@H](O)[C@H]1O)C([*])=O
EC numbers: 2.8.2.33 (N-acetylgalactosamine 4-sulfate 6-O-sulfotransferase)

The same reaction in each source database:
- MetaCyc RXN-7954: a [chondroitin-sulfate] containing 4-O-sulfo-N-acetylgalactosamine + 3'-phosphoadenylyl-sulfate => a [chondroitin-sulfate] containing 4,6-di-O-sulfo-N-acetyl-D-galactosamine + adenosine 3',5'-bisphosphate + H+
